Somatostatin
Rattus norvegicus, Comparative Toxicogenomics Database, MeSH D013004

Interactions in context:
- Somatostatin inhibits the reaction [Dexamethasone results in increased expression of KCNA5 mRNA] (PMID 15955845)
